Curated chemical-gene interactions, Comparative Toxicogenomics Database
Organism: Homo sapiens

The compound results in increased activity of protein:
- CASP3 (PMID 39956257)

The compound results in decreased activity of protein:
- MAOB (PMID 39956257)

Interactions in context:
- CYP1A2 protein results in increased hydroxylation of the compound (PMID 29277574)
- CYP2B6 protein results in decreased alkylation of the compound (PMID 29277574)
- CYP2C19 protein results in decreased methylation of the compound (PMID 29277574)
- CYP2C19 protein results in increased hydroxylation of the compound (PMID 29277574)
- CYP2C19 protein results in increased oxidation of the compound (PMID 29277574)
- CYP2C9 protein results in decreased methylation of the compound (PMID 29277574)
- CYP2D6 protein results in decreased methylation of the compound (PMID 29277574)
- CYP2D6 protein results in increased hydroxylation of the compound (PMID 29277574)
- CYP2D6 protein results in increased oxidation of the compound (PMID 29277574)
- CYP3A4 protein results in decreased alkylation of the compound (PMID 29277574)
- CYP3A4 protein results in increased hydroxylation of the compound (PMID 29277574)
- the compound inhibits the reaction [SLC6A2 protein results in increased import of Biogenic Monoamines analog] (PMID 28506818)
- the compound inhibits the reaction [SLC6A2 protein results in increased import of Fluorescent Dyes] (PMID 28506818)
- the compound inhibits the reaction [SLC6A3 protein results in increased import of Biogenic Monoamines analog] (PMID 28506818)
- the compound inhibits the reaction [SLC6A3 protein results in increased import of Fluorescent Dyes] (PMID 28506818)
- the compound inhibits the reaction [SLC6A4 protein results in increased import of Biogenic Monoamines analog] (PMID 28506818)
- the compound inhibits the reaction [SLC6A4 protein results in increased import of Fluorescent Dyes] (PMID 28506818)

Effects on cell and tissue processes:
- the compound results in increased apoptotic process, in Neurons, Cell Line, Tumor (PMID 39956257)
- the compound affects ATP metabolic process, in Neurons, Cell Line, Tumor, Intracellular Space (PMID 39956257)
- [the compound affects ATP metabolic process] which results in decreased abundance of Adenosine Triphosphate, in Neurons, Cell Line, Tumor, Intracellular Space (PMID 39956257)
- the compound affects cellular calcium ion homeostasis, in Neurons, Cell Line, Tumor, Intracellular Space (PMID 39956257)
- [the compound affects cellular calcium ion homeostasis] which results in increased abundance of Calcium, in Neurons, Cell Line, Tumor, Intracellular Space (PMID 39956257)
- the compound results in decreased cellular metabolic process, in Neurons, Cell Line, Tumor (PMID 39956257)
- 3-(2,4-dichloro-5-methoxyphenyl)-2-sulfanyl-4(3H)-quinazolinone promotes the reaction [the compound results in decreased cellular metabolic process], in Neurons, Cell Line, Tumor (PMID 39956257)
- 3-methyladenine promotes the reaction [the compound results in decreased cellular metabolic process], in Neurons, Cell Line, Tumor (PMID 39956257)
- 4-(2,4-difluorophenyl)-2-(1H-indol-3-yl)-4-oxobutanoic acid promotes the reaction [the compound results in decreased cellular metabolic process], in Neurons, Cell Line, Tumor (PMID 39956257)
- calpain inhibitor 2 promotes the reaction [the compound results in decreased cellular metabolic process], in Neurons, Cell Line, Tumor (PMID 39956257)
- Cyclosporine promotes the reaction [the compound results in decreased cellular metabolic process], in Neurons, Cell Line, Tumor (PMID 39956257)
- necrostatin-1 promotes the reaction [the compound results in decreased cellular metabolic process], in Neurons, Cell Line, Tumor (PMID 39956257)
- the compound affects glutathione metabolic process, in Neurons, Cell Line, Tumor, Intracellular Space (PMID 39956257)
- [the compound affects glutathione metabolic process] which results in decreased abundance of Glutathione, in Neurons, Cell Line, Tumor, Intracellular Space (PMID 39956257)
- [the compound affects regulation of mitochondrial membrane potential] which results in increased mitochondrial depolarization, in Neurons, Cell Line, Tumor, Mitochondria (PMID 39956257)
- the compound results in increased mitochondrial depolarization, in Neurons, Cell Line, Tumor, Mitochondria (PMID 39956257)
- the compound results in increased necrotic cell death, in Neurons, Cell Line, Tumor (PMID 39956257)
- the compound affects regulation of mitochondrial membrane potential, in Neurons, Cell Line, Tumor, Mitochondria (PMID 39956257)

Compound: 2-(4-iodo-2,5-dimethoxyphenyl)-N-(2-methoxybenzyl)ethanamine (MeSH C554181)
